Possible Homo sapiens genes, matched automatically to the figure's text: POMC, ASIP, MITF

Caption: Regulation of melanin synthesis pathway related genes in dorsal and ventral skin of LBM ducks. Red arrows represent the expression level change of each gene in ventral skin of LBM duck.
Paper: Transcriptome Reveals Multi Pigmentation Genes Affecting Dorsoventral Pattern in Avian Body. Yang Xi, et al. Front Cell Dev Biol. 2020;8:560766. PMC7559526, F8
Pathway figure: Melanin synthesis pathway related genes in dorsal and ventral skin of LBM ducks
